PCDHA4
Organism: Homo sapiens
Identifier: Q9UN74
Protein name: Protocadherin alpha-4

Regulation collected from pathway and interaction resources:
PCDHA4 (Protocadherin alpha-4) acts on PCDHA4 [CellChatDB; PMID 32694982, 35253643]
Signalling regulators without a cited paper, each acts on PCDHA4: TRIM24 [PhosphoPoint]
Binding partners, no direction known: APLP1 [HPRD, SPIKE; PMID 16169070]; CCDC90B [HPRD, SPIKE; PMID 16169070]; EEF1A1 [HPRD, SPIKE; PMID 16169070]; ERG28 [HPRD, SPIKE; PMID 16169070]; GAPDH [HPRD, SPIKE; PMID 16169070, 16713569]; GDF9 [HPRD, SPIKE; PMID 16169070]; IGSF21 [HPRD, SPIKE; PMID 16169070, 17145710]; LRIF1 [HPRD, SPIKE; PMID 16169070]; SETDB1 [HPRD, SPIKE; PMID 16169070]; TLE1 [HPRD, SPIKE; PMID 16169070]; TP53 [HPRD, SPIKE; PMID 16169070, 16713569]; UNC119 [HPRD, SPIKE; PMID 16169070]

Intercellular roles and location: adhesion, cell adhesion, cell surface, cell surface ligand, extracellular, intracellular, plasma membrane, plasma membrane transmembrane, receptor, transmembrane